Pathway figure: Exploring autophagy-related prognostic genes of Alzheimer’s disease based on pathway crosstalk analysis
Paper: Exploring autophagy-related prognostic genes of Alzheimer’s disease based on pathway crosstalk analysis. Fang Qian, et al. Bosn J Basic Med Sci. 2022 Oct;22(5):751-771. PMC9519154, F1
Automatic matches of the figure's words to Homo sapiens gene names (unchecked): SELE, INS, BAGE, FADD, PIR, CA1, MOS, CASP3, MCU, MT-ATP6, C2, APP, BAD, TUB, SCAI

Caption: Genes associated with other diseases act to Alzheimer’s disease pathway. The red rectangles represent biological processes involved in genes associated with other diseases.
